One subsystem of Flahaut2013 - Genome-scale metabolic model of L.lactis (MG1363) (BioModels MODEL1310300000), a genome-scale metabolic model of Lactococcus lactis: 6 reactions and 11 genes.

- Arbutin 6 phosphate + H2O → D Glucose 6 phosphate + Hydroquinone in the cytoplasm. Arbutin 6 phosphate glucohydrolase (EC 3.2.1.86), encoded by llmg_0441 or llmg_1455.
- Dihydroxyacetone + Phosphoenolpyruvate → Dihydroxyacetone_phosphate + Pyruvate in the cytoplasm. Dihydroxyacetone phosphotransferase (EC 2.7.1.121), encoded by (llmg_0255 and llmg_0257) and llmg_0258 and llmg_0126 and llmg_0127.
- 2 Deoxy D ribose 5 phosphate → Acetaldehyde + Glyceraldehyde 3 phosphate in the cytoplasm. deoxyribose phosphate aldolase (EC 4.1.2.4), encoded by llmg_1062.
- H2O + Lactose → D_Galactose + D_Glucose in the cytoplasm. lactase (EC 3.2.1.108, 3.2.1.23), encoded by llmg_1456.
- D Mannitol 1 phosphate + NAD+ ⇌ D Fructose 6 phosphate + H + Nicotinamide adenine dinucleotide reduced in the cytoplasm. mannitol 1 phosphate 5 dehydrogenase (EC 1.1.1.17), encoded by llmg_0025.
- ATP + D_Ribose → ADP + H + alpha D Ribose 5 phosphate in the cytoplasm. ribokinase (EC 2.7.1.15), encoded by llmg_0785.

Subsystem: Alternate Carbon Metabolism